Reaction: H2O + 2,3-Bisphosphoglycerate <-> Glycerate 3-phosphate + Phosphate (SABIO-RK)
MetaNetX Reaction: MNXR126095
Rhea Reaction: 21904

Equus caballus: bisphosphoglycerate mutase (EC 5.4.2.4).
  - 2,3-Bisphosphoglycerate + H2O => Glycerate 3-phosphate + Phosphate; rate law Michaelis-Menten; recombinant; pH 7.5, 25 °C; kcat 2.57 s^-1
Gallus gallus: phosphoglycerate mutase (2,3-diphosphoglycerate-dependent) (EC 5.4.2.11), PGAM1 (Q5ZLN1). Source: Phosphoglycerate mutase. Kinetics and effects of salts on the mutase and bisphosphoglycerate phosphatase activities of the enzyme from chicken breast muscle (PMID 213437).
  - 2,3-Bisphosphoglycerate + H2O => Phosphate + Glycerate 3-phosphate; tissue breast muscle; activated by 2-Phosphoglycolate; rate law Ping Pong Bi Bi with competitive substrate inhibition; pH 7.5, 25 °C; Km(2,3-Bisphosphoglycerate) 6.5e-08 ± 2e-08 M, kcat 2.78 s^-1, concentration(2-Phosphoglycolate) 0.000125 to 0.001 M, kcat/Km(2,3-Bisphosphoglycerate) 4.3e+07 M^-1 s^-1, Km(2-Phosphoglycolate) 0.000479 ± 8e-05 M, Ki(2-Phosphoglycolate) 0.000135 ± 5.8e-05 M, concentration(2,3-Bisphosphoglycerate) 0 to 0.001 M
  - H2O + 2,3-Bisphosphoglycerate => Glycerate 3-phosphate + Phosphate; tissue breast muscle; activated by 2-Phosphoglycolate; rate law Ping Pong Bi Bi with competitive substrate inhibition; pH 5.5, 4 °C; kcat/Km(2,3-Bisphosphoglycerate) 7.86e+06 M^-1 s^-1, Km(2,3-Bisphosphoglycerate) 2.8e-08 M, Km(2-Phosphoglycolate) 0.00167 M, concentration(2-Phosphoglycolate) 0.0005 to 0.002 M, Ki(2-Phosphoglycolate) 0.000362 M, kcat 0.22 s^-1
  - H2O + 2,3-Bisphosphoglycerate => Phosphate + Glycerate 3-phosphate; tissue breast muscle; activated by 2-Phosphoglycolate; rate law Ping Pong Bi Bi with competitive substrate inhibition for both substrates; pH 7.5, 25 °C; Km(2-Phosphoglycolate) 0.000479 ± 8e-05 M, Kd(2,3-Bisphosphoglycerate) 0.0003 M, concentration(2,3-Bisphosphoglycerate) 0 to 0.001 M, kcat 2.78 s^-1, kcat/Km(2,3-Bisphosphoglycerate) 4.3e+07 M^-1 s^-1, Ki(2-Phosphoglycolate) 0.000135 ± 5.8e-05 M, Km(2,3-Bisphosphoglycerate) 6.5e-08 ± 2e-08 M, concentration(2-Phosphoglycolate) 0.000125 to 0.001 M
  - H2O + 2,3-Bisphosphoglycerate => Phosphate + Glycerate 3-phosphate; tissue breast muscle; activated by 2-Phosphoglycolate; rate law Competitive product inhibition; pH 7.5, 25 °C; concentration(Glycerate 3-phosphate) 0 to 4e-06 M, Ki(Glycerate 3-phosphate) 2e-06 M, concentration(2,3-Bisphosphoglycerate) 7.4e-06 M
  - 2,3-Bisphosphoglycerate + H2O => Phosphate + Glycerate 3-phosphate; tissue breast muscle; activated by 2-Phosphoglycolate; rate law Competitive product inhibition; pH 7.5, 25 °C; concentration(2,3-Bisphosphoglycerate) 5e-07 M, Ki(Phosphate) 0.005 M, concentration(2-Phosphoglycolate) 0.0005 to 0.002 M
  - H2O + 2,3-Bisphosphoglycerate => Glycerate 3-phosphate + Phosphate; tissue breast muscle; activated by N-Tris(hydroxymethyl)methyl-2-aminoethanesulfonic acid, 2-Phosphoglycolate; rate law Catalytic activation; pH 7.5, 25 °C; Activation constant(N-Tris(hydroxymethyl)methyl-2-aminoethanesulfonic acid) 0.035 M, kcat 1.638 ± 0.1517 s^-1, kcat/Km(2,3-Bisphosphoglycerate) 3.15e+06 ± 4.333e+05 M^-1 s^-1, Km(2,3-Bisphosphoglycerate) 5.27e-07 ± 7.7e-08 M, concentration(2-Phosphoglycolate) 0.0005 M, concentration(N-Tris(hydroxymethyl)methyl-2-aminoethanesulfonic acid) 0.05 M
  - H2O + 2,3-Bisphosphoglycerate => Glycerate 3-phosphate + Phosphate; tissue breast muscle; activated by 2-Phosphoglycolate, N-Tris(hydroxymethyl)methyl-2-aminoethanesulfonic acid; rate law Catalytic activation; pH 7.5, 25 °C; concentration(N-Tris(hydroxymethyl)methyl-2-aminoethanesulfonic acid) 0.05 M, Km(2,3-Bisphosphoglycerate) 8.8e-08 M, kcat/Km(2,3-Bisphosphoglycerate) 1.363e+07 M^-1 s^-1, kcat 0.8 s^-1, concentration(2-Phosphoglycolate) 0.0005 M
  - 2,3-Bisphosphoglycerate + H2O => Glycerate 3-phosphate + Phosphate; tissue breast muscle; activated by 2-Phosphoglycolate, N-Tris(hydroxymethyl)methyl-2-aminoethanesulfonic acid; rate law Catalytic activation; pH 7.5, 25 °C; Km(2,3-Bisphosphoglycerate) 6.2e-08 M, kcat 0.65 s^-1, concentration(2-Phosphoglycolate) 0.0005 M, kcat/Km(2,3-Bisphosphoglycerate) 1.572e+07 M^-1 s^-1, concentration(N-Tris(hydroxymethyl)methyl-2-aminoethanesulfonic acid) 0.05 M
  - 2,3-Bisphosphoglycerate + H2O => Glycerate 3-phosphate + Phosphate; tissue breast muscle; activated by 2-Phosphoglycolate, N-Tris(hydroxymethyl)methyl-2-aminoethanesulfonic acid; rate law Catalytic activation; pH 7.5, 25 °C; kcat/Km(2,3-Bisphosphoglycerate) 2.23e+07 M^-1 s^-1, Km(2,3-Bisphosphoglycerate) 5.99e-08 M, kcat 0.89 s^-1, concentration(2-Phosphoglycolate) 0.0005 M, concentration(N-Tris(hydroxymethyl)methyl-2-aminoethanesulfonic acid) 0.05 M
  - 2,3-Bisphosphoglycerate + H2O => Glycerate 3-phosphate + Phosphate; tissue breast muscle; activated by 2-Phosphoglycolate, N-Tris(hydroxymethyl)methyl-2-aminoethanesulfonic acid; rate law Catalytic activation; pH 7.5, 25 °C; kcat 0.6083 s^-1, concentration(N-Tris(hydroxymethyl)methyl-2-aminoethanesulfonic acid) 0.05 M, concentration(2-Phosphoglycolate) 0.0005 M, Km(2,3-Bisphosphoglycerate) 3.36e-08 M, kcat/Km(2,3-Bisphosphoglycerate) 2.715e+07 M^-1 s^-1
  - 2,3-Bisphosphoglycerate + H2O => Glycerate 3-phosphate + Phosphate; tissue breast muscle; activated by 2-Phosphoglycolate, N-Tris(hydroxymethyl)methyl-2-aminoethanesulfonic acid; rate law Catalytic activation; pH 7.5, 25 °C; concentration(N-Tris(hydroxymethyl)methyl-2-aminoethanesulfonic acid) 0.02 M, Km(2,3-Bisphosphoglycerate) 1.33e-06 M, kcat/Km(2,3-Bisphosphoglycerate) 2.033e+06 M^-1 s^-1, concentration(2-Phosphoglycolate) 0.0005 M, Activation constant(N-Tris(hydroxymethyl)methyl-2-aminoethanesulfonic acid) 0.035 M
  - H2O + 2,3-Bisphosphoglycerate => Glycerate 3-phosphate + Phosphate; tissue breast muscle; activated by N-Tris(hydroxymethyl)methyl-2-aminoethanesulfonic acid, 2-Phosphoglycolate; rate law Catalytic activation; pH 7.5, 25 °C; kcat/Km(2,3-Bisphosphoglycerate) 1.013e+07 M^-1 s^-1, Activation constant(N-Tris(hydroxymethyl)methyl-2-aminoethanesulfonic acid) 0.035 M, concentration(2-Phosphoglycolate) 0.0005 M, concentration(N-Tris(hydroxymethyl)methyl-2-aminoethanesulfonic acid) 0.15 M, Km(2,3-Bisphosphoglycerate) 2.6e-07 M
Gallus gallus: bisphosphoglycerate mutase (EC 5.4.2.4).
  - H2O + 2,3-Bisphosphoglycerate => Phosphate + Glycerate 3-phosphate; rate law Michaelis-Menten; recombinant; pH 5.5, 4 °C; kcat 0.22 s^-1
  - 2,3-Bisphosphoglycerate + H2O => Phosphate + Glycerate 3-phosphate; rate law Michaelis-Menten; recombinant; kcat 2.78 s^-1
Homo sapiens: phosphoglycerate mutase (2,3-diphosphoglycerate-dependent) (EC 5.4.2.11), PGAM1 (P18669). Source: Characterization of the first described mutation of human red blood cell phosphoglycerate mutase (PMID 15949708).
  - H2O + 2,3-Bisphosphoglycerate => Glycerate 3-phosphate + Phosphate; tissue erythrocyte; pH 7.4, 30 °C; Km(2,3-Bisphosphoglycerate) 1e-06 M, concentration(2,3-Bisphosphoglycerate) 3.3e-07 to 5e-05 M, Ki(2,3-Bisphosphoglycerate) 0.0001 M
  - 2,3-Bisphosphoglycerate + H2O => Phosphate + Glycerate 3-phosphate; tissue erythrocyte; pH 7.1, 30 °C; concentration(2,3-Bisphosphoglycerate) 3.3e-07 to 5e-05 M, Km(2,3-Bisphosphoglycerate) 2e-07 M, concentration(Glycerate 3-phosphate) 0.0001 M
  - 2,3-Bisphosphoglycerate + H2O => Phosphate + Glycerate 3-phosphate; tissue erythrocyte; pH 7.1, 30 °C; Km(2,3-Bisphosphoglycerate) 5e-08 M, concentration(Glycerate 3-phosphate) 0.0001 M, concentration(2,3-Bisphosphoglycerate) 3.3e-07 to 5e-05 M
  - H2O + 2,3-Bisphosphoglycerate => Phosphate + Glycerate 3-phosphate; tissue erythrocyte; pH 7.1, 30 °C; Km(2,3-Bisphosphoglycerate) 1e-07 M, concentration(Glycerate 3-phosphate) 0.0001 M, concentration(2,3-Bisphosphoglycerate) 3.3e-07 to 5e-05 M
  - H2O + 2,3-Bisphosphoglycerate => Glycerate 3-phosphate + Phosphate; tissue erythrocyte; Km(Glycerate 2,3-bisphosphate) 0 to 1e-07 M, concentration(Glycerate 3-phosphate) 0.0001 M, concentration(Glycerate 2,3-bisphosphate) 3.3e-07 to 5e-05 M
  - 2,3-Bisphosphoglycerate + H2O => Glycerate 3-phosphate + Phosphate; tissue erythrocyte; Km(Glycerate 2,3-bisphosphate) 3e-08 M, concentration(Glycerate 3-phosphate) 0.0001 M, concentration(Glycerate 2,3-bisphosphate) 3.3e-07 to 5e-05 M
  - H2O + 2,3-Bisphosphoglycerate => Glycerate 3-phosphate + Phosphate; tissue erythrocyte; concentration(Glycerate 3-phosphate) 0.001 M, concentration(Glycerate 2,3-bisphosphate) 3.3e-07 to 5e-05 M, Km(Glycerate 2,3-bisphosphate) 2e-07 M
  - 2,3-Bisphosphoglycerate + H2O => Glycerate 3-phosphate + Phosphate; tissue erythrocyte; Km(Glycerate 2,3-bisphosphate) 1e-07 M, concentration(Glycerate 2,3-bisphosphate) 3.3e-07 to 5e-05 M, concentration(Glycerate 3-phosphate) 0.001 M
  - 2,3-Bisphosphoglycerate + H2O => Glycerate 3-phosphate + Phosphate; tissue erythrocyte; pH 7.1, 30 °C; Km(2,3-Bisphosphoglycerate) 8e-07 M, concentration(Glycerate 3-phosphate) 0.001 M, concentration(2,3-Bisphosphoglycerate) 3.3e-07 to 5e-05 M
  - H2O + 2,3-Bisphosphoglycerate => Phosphate + Glycerate 3-phosphate; tissue erythrocyte; pH 7.1, 30 °C; concentration(Glycerate 3-phosphate) 0.001 M, Km(2,3-Bisphosphoglycerate) 1.2e-06 M, concentration(2,3-Bisphosphoglycerate) 3.3e-07 to 5e-05 M
  - 2,3-Bisphosphoglycerate + H2O => Phosphate + Glycerate 3-phosphate; tissue erythrocyte; pH 7.1, 30 °C; concentration(2,3-Bisphosphoglycerate) 3.3e-07 to 5e-05 M, Km(2,3-Bisphosphoglycerate) 4e-07 M, concentration(Glycerate 3-phosphate) 0.001 M
  - H2O + 2,3-Bisphosphoglycerate => Glycerate 3-phosphate + Phosphate; tissue erythrocyte; pH 7.1, 30 °C; concentration(Glycerate 3-phosphate) 0.001 M, concentration(2,3-Bisphosphoglycerate) 3.3e-07 to 5e-05 M, Km(2,3-Bisphosphoglycerate) 1.3e-06 M
Saccharomyces cerevisiae: phosphoglycerate mutase (2,3-diphosphoglycerate-dependent) (EC 5.4.2.11).
  - 2,3-Bisphosphoglycerate + H2O => Phosphate + Glycerate 3-phosphate; rate law Ping Pong; recombinant; pH 8, 30 °C; kcat 0.0087 s^-1, concentration(2,3-Bisphosphoglycerate) 0 to 0.0002 M, Km(2,3-Bisphosphoglycerate) 2.4e-06 M
  - Phosphate + Glycerate 3-phosphate => 2,3-Bisphosphoglycerate + H2O; rate law Ping Pong; recombinant; pH 8, 30 °C; concentration(Glycerate 3-phosphate) 0.002 M, kcat 0.0074 s^-1, concentration(Phosphate) 0.007 M
  - 2,3-Bisphosphoglycerate + H2O => Glycerate 3-phosphate + Phosphate; rate law Ping Pong; recombinant; pH 8, 30 °C; kcat 0.16 s^-1